L-histidine biosynthesis in Chlorobaculum tepidum (strain ATCC 49652 / DSM 12025 / NBRC 103806 / TLS) (Chlorobium tepidum)

Class: Amino-acid biosynthesis

Sub-pathway: L-histidine from 5-phospho-alpha-D-ribose 1-diphosphate
Step 1 of 9: ATP phosphoribosyltransferase, gene hisG (CT1988), UniProt Q8KB10, EC 2.4.2.17
  1-(5-phospho-beta-D-ribosyl)-ATP + diphosphate = 5-phospho-alpha-D-ribose 1-diphosphate + ATP [RHEA:18473]
  Cofactors: Mg(2+)
  Regulation: Feedback inhibited by histidine.
  Location: Cytoplasm
  Function: Catalyzes the condensation of ATP and 5-phosphoribose 1-diphosphate to form N'-(5'-phosphoribosyl)-ATP (PR-ATP). Has a crucial role in the pathway because the rate of histidine biosynthesis seems to be controlled primarily by regulation of HisG enzymatic activity.
  Evidence for the pathway: by sequence model
Step 3 of 9: Phosphoribosyl-AMP cyclohydrolase, gene hisI (CT0463), UniProt Q8KF68, EC 3.5.4.19
  1-(5-phospho-beta-D-ribosyl)-5'-AMP + H2O = 1-(5-phospho-beta-D-ribosyl)-5-[(5-phospho-beta-D-ribosylamino)methylideneamino]imidazole-4-carboxamide [RHEA:20049]
  Cofactors: Mg(2+), Zn(2+)
  Location: Cytoplasm
  Function: Catalyzes the hydrolysis of the adenine ring of phosphoribosyl-AMP.
  Evidence for the pathway: by sequence model
Step 4 of 9: 1-(5-phosphoribosyl)-5-[(5-phosphoribosylamino)methylideneamino] imidazole-4-carboxamide isomerase, gene hisA (CT0477), UniProt Q8KF55, EC 5.3.1.16
  1-(5-phospho-beta-D-ribosyl)-5-[(5-phospho-beta-D-ribosylamino)methylideneamino]imidazole-4-carboxamide = 5-[(5-phospho-1-deoxy-D-ribulos-1-ylimino)methylamino]-1-(5-phospho-beta-D-ribosyl)imidazole-4-carboxamide [RHEA:15469]
  Location: Cytoplasm
  Evidence for the pathway: by sequence model
Step 5 of 9: Imidazole glycerol phosphate synthase subunit HisF, gene hisF (CT1514), UniProt Q8KCB0, EC 4.3.2.10
  5-[(5-phospho-1-deoxy-D-ribulos-1-ylimino)methylamino]-1-(5-phospho-beta-D-ribosyl)imidazole-4-carboxamide + L-glutamine = D-erythro-1-(imidazol-4-yl)glycerol 3-phosphate + 5-amino-1-(5-phospho-beta-D-ribosyl)imidazole-4-carboxamide + L-glutamate + H(+) [RHEA:24793]
  Location: Cytoplasm
  Function: IGPS catalyzes the conversion of PRFAR and glutamine to IGP, AICAR and glutamate. The HisF subunit catalyzes the cyclization activity that produces IGP and AICAR from PRFAR using the ammonia provided by the HisH subunit.
  Evidence for the pathway: by sequence model
Step 5 of 9: Imidazole glycerol phosphate synthase subunit HisH, gene hisH (CT0476), UniProt Q8KF56, EC 4.3.2.10, 3.5.1.2
  5-[(5-phospho-1-deoxy-D-ribulos-1-ylimino)methylamino]-1-(5-phospho-beta-D-ribosyl)imidazole-4-carboxamide + L-glutamine = D-erythro-1-(imidazol-4-yl)glycerol 3-phosphate + 5-amino-1-(5-phospho-beta-D-ribosyl)imidazole-4-carboxamide + L-glutamate + H(+) [RHEA:24793]
  L-glutamine + H2O = L-glutamate + NH4(+) [RHEA:15889]
  Location: Cytoplasm
  Function: IGPS catalyzes the conversion of PRFAR and glutamine to IGP, AICAR and glutamate. The HisH subunit catalyzes the hydrolysis of glutamine to glutamate and ammonia as part of the synthesis of IGP and AICAR. The resulting ammonia molecule is channeled to the active site of HisF.
  Evidence for the pathway: by sequence model
Step 6 of 9: Imidazoleglycerol-phosphate dehydratase, gene hisB (CT0735), UniProt Q8KEF4, EC 4.2.1.19
  D-erythro-1-(imidazol-4-yl)glycerol 3-phosphate = 3-(imidazol-4-yl)-2-oxopropyl phosphate + H2O [RHEA:11040]
  Location: Cytoplasm
  Evidence for the pathway: by sequence model
Step 7 of 9: Histidinol-phosphate aminotransferase, gene hisC (CT1256), UniProt Q8KD01, EC 2.6.1.9
  L-histidinol phosphate + 2-oxoglutarate = 3-(imidazol-4-yl)-2-oxopropyl phosphate + L-glutamate [RHEA:23744]
  Cofactors: pyridoxal 5'-phosphate
  Evidence for the pathway: by sequence model
Step 9 of 9: Histidinol dehydrogenase, gene hisD (CT0546), UniProt Q8KEY6, EC 1.1.1.23
  L-histidinol + 2 NAD(+) + H2O = L-histidine + 2 NADH + 3 H(+) [RHEA:20641]
  Cofactors: Zn(2+)
  Function: Catalyzes the sequential NAD-dependent oxidations of L-histidinol to L-histidinaldehyde and then to L-histidine.
  Evidence for the pathway: by sequence model
